Z-Gly-Pro-Leu-Gly-Pro
KEGG compound C03183
Also called: Carbobenzoxyglycyl-prolyl-leucyl-glycyl-proline; N-[(Phenylmethoxy)carbonyl]glycyl-L-prolyl-L-leucylglycyl-L-proline

Properties
Formula: C28H39N5O8
Exact mass: 573.2799
Mol weight: 573.638

Cross-references
CAS: 2646-61-9
PubChem: 6062
ChEBI: 10097
NIKKAJI: J759.140C
